Relations of Homo sapiens TBC1D3P6 in Comparative Toxicogenomics Database, through Pathway Commons

TBC1D3P6 is affected by aristolochic acid A [PMID 33212167].